Reaction catalysed:
- tRNA(Ala) + L-alanine + ATP = L-alanyl-tRNA(Ala) + AMP + diphosphate
Rhea reactions: tRNA(Ala) + L-alanine + ATP = L-alanyl-tRNA(Ala) + AMP + diphosphate (RHEA:12540)
Cofactors recorded on its proteins: Zn(2+) (712)

Swiss-Prot proteins (717 in 709 organisms):
- Acaryochloris marina (strain MBIC 11017): alaS (B0CFX4)
- Acetivibrio thermocellus (strain ATCC 27405 / DSM 1237 / JCM 9322 / NBRC 103400 / NCIMB 10682 / NRRL B-4536 / VPI 7372) (Clostridium thermocellum): alaS (A3DKB6)
- Acholeplasma laidlawii (strain PG-8A): alaS (A9NGN9)
- Acidiphilium cryptum (strain JF-5): alaS (A5FXC2)
- Acidithiobacillus ferridurans: alaS (Q56273)
- Acidothermus cellulolyticus (strain ATCC 43068 / DSM 8971 / 11B): alaS (A0LUJ2)
- Acidovorax sp. (strain JS42): alaS (A1W7D0)
- Acinetobacter baumannii (strain ACICU): alaS (B2HWK7)
- Acinetobacter baumannii (strain ATCC 17978 / DSM 105126 / CIP 53.77 / LMG 1025 / NCDC KC755 / 5377): alaS (A3M3W2)
- Acinetobacter baumannii (strain AYE): alaS (B0VAI3)
- Acinetobacter baylyi (strain ATCC 33305 / BD413 / ADP1): alaS (Q6FCT2)
- Actinobacillus pleuropneumoniae serotype 3 (strain JL03): alaS (B0BNS8)
- Actinobacillus pleuropneumoniae serotype 5b (strain L20): alaS (A3N018)
- Actinobacillus pleuropneumoniae serotype 7 (strain AP76): alaS (B3H177)
- Actinobacillus succinogenes (strain ATCC 55618 / DSM 22257 / CCUG 43843 / 130Z): alaS (A6VKD6)
- Aeromonas hydrophila subsp. hydrophila (strain ATCC 7966 / DSM 30187 / BCRC 13018 / CCUG 14551 / JCM 1027 / KCTC 2358 / NCIMB 9240 / NCTC 8049): alaS (A0KPG1)
- Aeromonas salmonicida (strain A449): alaS (A4SS99)
- Aeropyrum pernix (strain ATCC 700893 / DSM 11879 / JCM 9820 / NBRC 100138 / K1): alaS (Q9Y9X3)
- Agrobacterium fabrum (strain C58 / ATCC 33970) (Agrobacterium tumefaciens (strain C58)): alaS (Q8UE87)
- Akkermansia muciniphila (strain ATCC BAA-835 / DSM 22959 / JCM 33894 / BCRC 81048 / CCUG 64013 / CIP 107961 / Muc): alaS (B2UKT4)
- Albidiferax ferrireducens (strain ATCC BAA-621 / DSM 15236 / T118) (Rhodoferax ferrireducens): alaS (Q221G2)
- Alcanivorax borkumensis (strain ATCC 700651 / DSM 11573 / NCIMB 13689 / SK2): alaS (Q0VNK2)
- Aliarcobacter butzleri (strain RM4018) (Arcobacter butzleri): alaS (A8EWI6)
- Aliivibrio fischeri (strain ATCC 700601 / ES114) (Vibrio fischeri): alaS (Q5E7G5)
- Alkalilimnicola ehrlichii (strain ATCC BAA-1101 / DSM 17681 / MLHE-1): alaS (Q0A8K7)
- Alkaliphilus metalliredigens (strain QYMF): alaS (A6TQZ4)
- Alkaliphilus oremlandii (strain OhILAs) (Clostridium oremlandii (strain OhILAs)): alaS (A8MGI3)
- Anaeromyxobacter dehalogenans (strain 2CP-C): alaS (Q2IG40)
- Anaeromyxobacter sp. (strain Fw109-5): alaS (A7HH87)
- Anaplasma marginale (strain St. Maries): alaS (Q5PBJ0)
- Anaplasma phagocytophilum (strain HZ): alaS (Q2GJ36)
- Aquifex aeolicus (strain VF5): alaS (O67323)
- Aquifex pyrophilus: alaS (Q9XDM3)
- Arabidopsis thaliana (Mouse-ear cress): EMB86 (Q9FFC7), ALATS (P36428)
- Archaeoglobus fulgidus (strain ATCC 49558 / DSM 4304 / JCM 9628 / NBRC 100126 / VC-16): alaS (O28029)
- Aromatoleum aromaticum (strain DSM 19018 / LMG 30748 / EbN1) (Azoarcus sp. (strain EbN1)): alaS (Q5P7Q3)
- Arthrobacter sp. (strain FB24): alaS (A0JX88)
- Aspergillus nidulans (strain FGSC A4 / ATCC 38163 / CBS 112.46 / NRRL 194 / M139) (Emericella nidulans): ala1 (Q5AQL1)
- Aster yellows witches'-broom phytoplasma (strain AYWB): alaS (Q2NJ60)
- Azoarcus olearius: alaS (A1K991)
- Azorhizobium caulinodans (strain ATCC 43989 / DSM 5975 / JCM 20966 / LMG 6465 / NBRC 14845 / NCIMB 13405 / ORS 571): alaS (A8ICW8)
- Bacillus anthracis: alaS (Q81LK0)
- Bacillus cereus (strain ATCC 10987 / NRS 248): alaS (P61697)
- Bacillus cereus (strain ATCC 14579 / DSM 31 / CCUG 7414 / JCM 2152 / NBRC 15305 / NCIMB 9373 / NCTC 2599 / NRRL B-3711): alaS (Q817Z0)
- Bacillus cereus (strain ZK / E33L): alaS (Q634F6)
- Bacillus cytotoxicus (strain DSM 22905 / CIP 110041 / 391-98 / NVH 391-98): alaS (A7GT67)
- Bacillus licheniformis (strain ATCC 14580 / DSM 13 / JCM 2505 / CCUG 7422 / NBRC 12200 / NCIMB 9375 / NCTC 10341 / NRRL NRS-1264 / Gibson 46): alaS (Q65GS5)
- Bacillus mycoides (strain KBAB4) (Bacillus weihenstephanensis): alaS (A9VI09)
- Bacillus pumilus (strain SAFR-032): alaS (A8FFM9)
- Bacillus subtilis (strain 168): alaS (O34526)
- Bacillus thuringiensis (strain Al Hakam): alaS (A0RJ00)
- Bacillus thuringiensis subsp. konkukian (strain 97-27): alaS (Q6HDD7)
- Bacillus velezensis (strain DSM 23117 / BGSC 10A6 / LMG 26770 / FZB42) (Bacillus amyloliquefaciens subsp. plantarum): alaS (A7Z735)
- Bacteroides fragilis (strain ATCC 25285 / DSM 2151 / CCUG 4856 / JCM 11019 / LMG 10263 / NCTC 9343 / Onslow / VPI 2553 / EN-2): alaS (Q5LHE6)
- Bacteroides fragilis (strain YCH46): alaS (Q64YB4)
- Bacteroides thetaiotaomicron (strain ATCC 29148 / DSM 2079 / JCM 5827 / CCUG 10774 / NCTC 10582 / VPI-5482 / E50): alaS (Q8A0M6)
- Bartonella bacilliformis: alaS (P70865)
- Bartonella bacilliformis (strain ATCC 35685 / KC583 / Herrer 020/F12,63): alaS (A1USS4)
- Bartonella henselae (strain ATCC 49882 / DSM 28221 / CCUG 30454 / Houston 1) (Rochalimaea henselae): alaS (Q6G2Z4)
- Bartonella quintana (strain Toulouse) (Rochalimaea quintana): alaS (Q6FZF1)
- Bartonella tribocorum (strain DSM 28219 / CCUG 45778 / CIP 105476 / IBS 506): alaS (A9IVY8)
- Baumannia cicadellinicola subsp. Homalodisca coagulata: alaS (Q1LTQ4)
- Bdellovibrio bacteriovorus (strain ATCC 15356 / DSM 50701 / NCIMB 9529 / HD100): alaS (P61698)
- Beijerinckia indica subsp. indica (strain ATCC 9039 / DSM 1715 / NCIMB 8712): alaS (B2IHX3)
- Bifidobacterium adolescentis (strain ATCC 15703 / DSM 20083 / NCTC 11814 / E194a): alaS (A1A198)
- Bifidobacterium longum (strain NCC 2705): alaS (Q8G5W9)
- Blochmanniella floridana: alaS (Q7VQG3)
- Blochmanniella pennsylvanica (strain BPEN): alaS (Q493M6)
- Bombyx mori (Silk moth): P21894
- Bordetella avium (strain 197N): alaS (Q2KY72)
- Bordetella bronchiseptica (strain ATCC BAA-588 / NCTC 13252 / RB50) (Alcaligenes bronchisepticus): alaS (Q7WHL6)
- Bordetella parapertussis (strain 12822 / ATCC BAA-587 / NCTC 13253): alaS (Q7W6N4)
- Bordetella pertussis (strain Tohama I / ATCC BAA-589 / NCTC 13251): alaS (Q7VXE1)
- Bordetella petrii (strain ATCC BAA-461 / DSM 12804 / CCUG 43448 / CIP 107267 / Se-1111R): alaS (A9IK31)
- Borrelia garinii subsp. bavariensis (strain ATCC BAA-2496 / DSM 23469 / PBi) (Borreliella bavariensis): alaS (Q662E4)
- Borrelia hermsii (strain HS1 / DAH): alaS (B2RZT0)
- Borreliella afzelii (strain PKo) (Borrelia afzelii): alaS (Q0SNU2)
- Borreliella burgdorferi (strain ATCC 35210 / DSM 4680 / CIP 102532 / B31) (Borrelia burgdorferi): alaS (O51238)
- Bradyrhizobium diazoefficiens (strain JCM 10833 / BCRC 13528 / IAM 13628 / NBRC 14792 / USDA 110): alaS (Q89I89)
- Bradyrhizobium sp. (strain BTAi1 / ATCC BAA-1182): alaS (A5EML9)
- Bradyrhizobium sp. (strain ORS 278): alaS (A4YXQ6)
- Brucella abortus (strain 2308): alaS (Q2YRU8)
- Brucella abortus biovar 1 (strain 9-941): alaS (Q57CU0)
- Brucella anthropi (strain ATCC 49188 / DSM 6882 / CCUG 24695 / JCM 21032 / LMG 3331 / NBRC 15819 / NCTC 12168 / Alc 37) (Ochrobactrum anthropi): alaS (A6X0E9)
- Brucella canis (strain ATCC 23365 / NCTC 10854 / RM-666): alaS (A9M5L7)
- Brucella melitensis biotype 1 (strain ATCC 23456 / CCUG 17765 / NCTC 10094 / 16M): alaS (P67008)
- Brucella ovis (strain ATCC 25840 / 63/290 / NCTC 10512): alaS (A5VQX4)
- Brucella suis (strain ATCC 23445 / NCTC 10510): alaS (B0CGZ9)
- Brucella suis biovar 1 (strain 1330): alaS (P67009)
- Buchnera aphidicola subsp. Acyrthosiphon pisum (strain APS) (Acyrthosiphon pisum symbiotic bacterium): alaS (P57483)
- Buchnera aphidicola subsp. Baizongia pistaciae (strain Bp): alaS (P59420)
- Buchnera aphidicola subsp. Cinara cedri (strain Cc): alaS (Q057H8)
- Buchnera aphidicola subsp. Schizaphis graminum (strain Sg): alaS (Q8K9E7)
- Burkholderia ambifaria (strain ATCC BAA-244 / DSM 16087 / CCUG 44356 / LMG 19182 / AMMD) (Burkholderia cepacia (strain AMMD)): alaS (Q0BG79)
- Burkholderia ambifaria (strain MC40-6): alaS (B1YNJ6)
- Burkholderia cenocepacia (strain HI2424): alaS (A0K6N4)
- Burkholderia lata (strain ATCC 17760 / DSM 23089 / LMG 22485 / NCIMB 9086 / R18194 / 383): alaS (Q39HB7)
- Burkholderia mallei (strain ATCC 23344): alaS (Q62KZ3)
- Burkholderia mallei (strain NCTC 10229): alaS (A2S3D4)
- Burkholderia mallei (strain NCTC 10247): alaS (A3MJ36)
- Burkholderia mallei (strain SAVP1): alaS (A1V3F2)
- Burkholderia multivorans (strain ATCC 17616 / 249): alaS (A9AC16)
- Burkholderia orbicola (strain AU 1054): alaS (Q1BX19)
- Burkholderia orbicola (strain MC0-3): alaS (B1K026)
- Burkholderia pseudomallei (strain 1106a): alaS (A3NUB0)
- Burkholderia pseudomallei (strain 1710b): alaS (Q3JT87)
- Burkholderia pseudomallei (strain 668): alaS (A3N8K7)
- Burkholderia pseudomallei (strain K96243): alaS (Q63TF9)
- Burkholderia thailandensis (strain ATCC 700388 / DSM 13276 / CCUG 48851 / CIP 106301 / E264): alaS (Q2SV73)
- Burkholderia vietnamiensis (strain G4 / LMG 22486) (Burkholderia cepacia (strain R1808)): alaS (A4JDM9)
- Caenorhabditis elegans: aars-2 (O01541), aars-1 (Q23122)
- Caldanaerobacter subterraneus subsp. tengcongensis (strain DSM 15242 / JCM 11007 / NBRC 100824 / MB4) (Thermoanaerobacter tengcongensis): alaS (Q8RAH4)
- Caldicellulosiruptor saccharolyticus (strain ATCC 43494 / DSM 8903 / Tp8T 6331): alaS (A4XKP4)
- Caldivirga maquilingensis (strain ATCC 700844 / DSM 13496 / JCM 10307 / IC-167): alaS (A8MBI2)
- Campylobacter concisus (strain 13826): alaS (A7ZE62)
- Campylobacter curvus (strain 525.92): alaS (A7GZA4)
- Campylobacter fetus subsp. fetus (strain 82-40): alaS (A0RPR0)
- Campylobacter hominis (strain ATCC BAA-381 / DSM 21671 / CCUG 45161 / LMG 19568 / NCTC 13146 / CH001A): alaS (A7I206)
- Campylobacter jejuni (strain RM1221): alaS (Q5HVQ7)
- Campylobacter jejuni subsp. doylei (strain ATCC BAA-1458 / RM4099 / 269.97): alaS (A7H4N3)
- Campylobacter jejuni subsp. jejuni serotype O:2 (strain ATCC 700819 / NCTC 11168): alaS (Q9PI05)
- Campylobacter jejuni subsp. jejuni serotype O:23/36 (strain 81-176): alaS (A1VYL8)
- Campylobacter jejuni subsp. jejuni serotype O:6 (strain 81116 / NCTC 11828): alaS (A8FKT2)
- Candida albicans (strain SC5314 / ATCC MYA-2876) (Yeast): ALA1 (Q5A8K2)
- Carboxydothermus hydrogenoformans (strain ATCC BAA-161 / DSM 6008 / Z-2901): alaS (Q3AEN8)
- Caulobacter sp. (strain K31): alaS (B0SZN4)
- Caulobacter vibrioides (strain ATCC 19089 / CIP 103742 / CB 15) (Caulobacter crescentus): alaS (Q9A5C1)
- Cenarchaeum symbiosum (strain A): alaS (A0RX10)
- Cereibacter sphaeroides (strain ATCC 17023 / DSM 158 / JCM 6121 / CCUG 31486 / LMG 2827 / NBRC 12203 / NCIMB 8253 / ATH 2.4.1.) (Rhodobacter sphaeroides): alaS (Q3J0R1)
- Cereibacter sphaeroides (strain ATCC 17025 / ATH 2.4.3) (Rhodobacter sphaeroides): alaS (A4WV47)
- Cereibacter sphaeroides (strain ATCC 17029 / ATH 2.4.9) (Rhodobacter sphaeroides): alaS (A3PLJ1)
- Chelativorans sp. (strain BNC1): alaS (Q11IW3)
- Chlamydia abortus (strain DSM 27085 / S26/3) (Chlamydophila abortus): alaS (Q5L512)
- Chlamydia caviae (strain ATCC VR-813 / DSM 19441 / 03DC25 / GPIC) (Chlamydophila caviae): alaS (Q821R2)
- Chlamydia felis (strain Fe/C-56) (Chlamydophila felis): alaS (Q255X6)
- Chlamydia muridarum (strain MoPn / Nigg): alaS (Q9PLH5)
- Chlamydia pneumoniae (Chlamydophila pneumoniae): alaS (Q9Z714)
- Chlamydia trachomatis serovar A (strain ATCC VR-571B / DSM 19440 / HAR-13): alaS (Q3KKU4)
- Chlamydia trachomatis serovar D (strain ATCC VR-885 / DSM 19411 / UW-3/Cx): alaS (O84754)
- Chlamydia trachomatis serovar L2 (strain ATCC VR-902B / DSM 19102 / 434/Bu): alaS (B0B8X5)
- Chlamydia trachomatis serovar L2b (strain UCH-1/proctitis): alaS (B0BAK4)
- Chlorobaculum tepidum (strain ATCC 49652 / DSM 12025 / NBRC 103806 / TLS) (Chlorobium tepidum): alaS (Q8KG04)
- Chlorobium chlorochromatii (strain CaD3): alaS (Q3ATN3)
- Chlorobium luteolum (strain DSM 273 / BCRC 81028 / 2530) (Pelodictyon luteolum): alaS (Q3B1I7)
- Chlorobium phaeobacteroides (strain DSM 266 / SMG 266 / 2430): alaS (A1BD33)
- Chlorobium phaeovibrioides (strain DSM 265 / 1930) (Prosthecochloris vibrioformis (strain DSM 265)): alaS (A4SGJ6)
- Chloroflexus aurantiacus (strain ATCC 29366 / DSM 635 / J-10-fl): alaS (A9WCR2)
- Christiangramia forsetii (strain DSM 17595 / CGMCC 1.15422 / KT0803) (Gramella forsetii): alaS (A0LXX3)
- Chromobacterium violaceum (strain ATCC 12472 / DSM 30191 / JCM 1249 / CCUG 213 / NBRC 12614 / NCIMB 9131 / NCTC 9757 / MK): alaS (Q7NXM2)
- Chromohalobacter israelensis (strain ATCC BAA-138 / DSM 3043 / CIP 106854 / NCIMB 13768 / 1H11) (Chromohalobacter salexigens): alaS (Q1QZX1)
- Citrobacter koseri (strain ATCC BAA-895 / CDC 4225-83 / SGSC4696): alaS (A8ANQ1)
- Clavibacter michiganensis subsp. michiganensis (strain NCPPB 382): alaS (A5CRZ5)
- Clavibacter sepedonicus (Clavibacter michiganensis subsp. sepedonicus): alaS (B0REK2)
- Clostridioides difficile (strain 630) (Peptoclostridium difficile): alaS (Q18BE7)
- Clostridium acetobutylicum (strain ATCC 824 / DSM 792 / JCM 1419 / IAM 19013 / LMG 5710 / NBRC 13948 / NRRL B-527 / VKM B-1787 / 2291 / W): alaS (Q97IG3)
- Clostridium beijerinckii (strain ATCC 51743 / NCIMB 8052) (Clostridium acetobutylicum): alaS (A6LSF6)
- Clostridium botulinum (strain ATCC 19397 / Type A): alaS (A7FWJ5)
- Clostridium botulinum (strain Alaska E43 / Type E3): alaS (B2V3W2)
- Clostridium botulinum (strain Eklund 17B / Type B): alaS (B2THN0)
- Clostridium botulinum (strain Hall / ATCC 3502 / NCTC 13319 / Type A): alaS (A5I4Z5)
- Clostridium botulinum (strain Langeland / NCTC 10281 / Type F): alaS (A7GGF1)
- Clostridium botulinum (strain Loch Maree / Type A3): alaS (B1KXB7)
- Clostridium botulinum (strain Okra / Type B1): alaS (B1IJG7)
- Clostridium kluyveri (strain ATCC 8527 / DSM 555 / NBRC 12016 / NCIMB 10680 / K1): alaS (A5N7T5)
- Clostridium novyi (strain NT): alaS (A0Q151)
- Clostridium perfringens (strain 13 / Type A): alaS (Q8XJH6)
- Clostridium perfringens (strain ATCC 13124 / DSM 756 / JCM 1290 / NCIMB 6125 / NCTC 8237 / Type A): alaS (Q0TPH4)
- Clostridium perfringens (strain SM101 / Type A): alaS (Q0SS42)
- Clostridium tetani (strain Massachusetts / E88): alaS (Q896F2)
- Colwellia psychrerythraea (strain 34H / ATCC BAA-681) (Vibrio psychroerythus): alaS (Q487H5)
- Corynebacterium diphtheriae (strain ATCC 700971 / NCTC 13129 / Biotype gravis): alaS (P61699)
- Corynebacterium efficiens (strain DSM 44549 / YS-314 / AJ 12310 / JCM 11189 / NBRC 100395): alaS (Q8FT23)
- Corynebacterium glutamicum (strain ATCC 13032 / DSM 20300 / JCM 1318 / BCRC 11384 / CCUG 27702 / LMG 3730 / NBRC 12168 / NCIMB 10025 / NRRL B-2784 / 534): alaS (Q8NQ22)
- Corynebacterium glutamicum (strain R): alaS (A4QEK7)
- Corynebacterium jeikeium (strain K411): alaS (Q4JVF5)
- Corynebacterium urealyticum (strain ATCC 43042 / DSM 7109): alaS (B1VDL4)
- Coxiella burnetii (strain Dugway 5J108-111): alaS (A9KG28)
- Coxiella burnetii (strain RSA 331 / Henzerling II): alaS (A9NCN7)
- Coxiella burnetii (strain RSA 493 / Nine Mile phase I): alaS (Q83CQ6)
- Crocosphaera subtropica (strain ATCC 51142 / BH68) (Cyanothece sp. (strain ATCC 51142)): alaS (B1WYQ5)
- Cronobacter sakazakii (strain ATCC BAA-894) (Enterobacter sakazakii): alaS (A7MJ41)
- Cupriavidus metallidurans (strain ATCC 43123 / DSM 2839 / NBRC 102507 / CH34) (Ralstonia metallidurans): alaS (Q1LQ59)
- Cupriavidus necator (strain ATCC 17699 / DSM 428 / KCTC 22496 / NCIMB 10442 / H16 / Stanier 337) (Ralstonia eutropha): alaS (Q0K823)
- Cupriavidus pinatubonensis (strain JMP 134 / LMG 1197) (Cupriavidus necator (strain JMP 134)): alaS (Q474F4)
- Cutibacterium acnes (strain DSM 16379 / KPA171202) (Propionibacterium acnes): alaS (Q6A8I8)
- Cytophaga hutchinsonii (strain ATCC 33406 / DSM 1761 / CIP 103989 / NBRC 15051 / NCIMB 9469 / D465): alaS (Q11V49)
- Dechloromonas aromatica (strain RCB): alaS (Q47AU8)
- Dehalococcoides mccartyi (strain ATCC BAA-2100 / JCM 16839 / KCTC 5957 / BAV1): alaS (A5FSU1)
- Dehalococcoides mccartyi (strain ATCC BAA-2266 / KCTC 15142 / 195) (Dehalococcoides ethenogenes (strain 195)): alaS (Q3ZAE4)
- Dehalococcoides mccartyi (strain CBDB1): alaS (Q3ZWC3)
- Deinococcus geothermalis (strain DSM 11300 / CIP 105573 / AG-3a): alaS (Q1IW89)
- Deinococcus radiodurans (strain ATCC 13939 / DSM 20539 / JCM 16871 / CCUG 27074 / LMG 4051 / NBRC 15346 / NCIMB 9279 / VKM B-1422 / R1): alaS (Q9RS27)
- Delftia acidovorans (strain DSM 14801 / SPH-1): alaS (A9C0B9)
- Desulfitobacterium hafniense (strain Y51): alaS (Q24UT2)
- Desulforamulus reducens (strain ATCC BAA-1160 / DSM 100696 / MI-1) (Desulfotomaculum reducens): alaS (A4J2K4)
- Desulforudis audaxviator (strain MP104C): alaS (B1I370)
- Desulfosudis oleivorans (strain DSM 6200 / JCM 39069 / Hxd3) (Desulfococcus oleovorans): alaS (A8ZY67)
- Desulfotalea psychrophila (strain LSv54 / DSM 12343): alaS (Q6AQ16)
- Dichelobacter nodosus (strain VCS1703A): alaS (A5EW88)
- Dictyostelium discoideum (Social amoeba): alaS (Q54Y20), malaS (Q86H43)
- Dinoroseobacter shibae (strain DSM 16493 / NCIMB 14021 / DFL 12): alaS (A8LL20)
- Drosophila melanogaster (Fruit fly): AlaRS (Q9VLM8), AlaRS-m (Q9VRJ1)
- Ectopseudomonas mendocina (strain ymp) (Pseudomonas mendocina): alaS (A4XWE2)
- Ehrlichia canis (strain Jake): alaS (Q3YSV8)
- Ehrlichia chaffeensis (strain ATCC CRL-10679 / Arkansas): alaS (Q2GFL5)
- Ehrlichia ruminantium (strain Gardel): alaS (Q5FH56)
- Ehrlichia ruminantium (strain Welgevonden): alaS (Q5HC27)
- Ehrlichia sennetsu (strain ATCC VR-367 / Miyayama) (Neorickettsia sennetsu): alaS (Q2GEP2)
- Elusimicrobium minutum (strain Pei191): alaS (B2KAQ0)
- Endomicrobium trichonymphae: alaS (B1GZ43)
- Enterobacter sp. (strain 638): alaS (A4WDQ6)
- Enterococcus faecalis (strain ATCC 700802 / V583): alaS (Q835J8)
- Erythrobacter litoralis (strain HTCC2594): alaS (Q2N9K5)
- Escherichia coli (strain ATCC 8739 / DSM 1576 / NBRC 3972 / NCIMB 8545 / WDCM 00012 / Crooks): alaS (B1IUY2)
- Escherichia coli (strain K12 / DH10B): alaS (B1XCM5)
- Escherichia coli (strain K12): alaS (P00957)
- Escherichia coli (strain SMS-3-5 / SECEC): alaS (B1LQ15)
- Escherichia coli (strain UTI89 / UPEC): alaS (Q1R804)
- Escherichia coli O139:H28 (strain E24377A / ETEC): alaS (A7ZQC5)
- Escherichia coli O157:H7: alaS (Q8X3W8)
- Escherichia coli O1:K1 / APEC: alaS (A1AEN7)
- Escherichia coli O6:K15:H31 (strain 536 / UPEC): alaS (Q0TEI3)
- Escherichia coli O9:H4 (strain HS): alaS (A8A3H4)
- Exiguobacterium artemiae (strain DSM 17290 / CCUG 55495 / CIP 109462 / JCM 13490 / 255-15) (Exiguobacterium sibiricum): alaS (B1YJE5)
- Fervidobacterium nodosum (strain ATCC 35602 / DSM 5306 / Rt17-B1): alaS (A7HN59)
- Finegoldia magna (strain ATCC 29328 / DSM 20472 / WAL 2508) (Peptostreptococcus magnus): alaS (B0S104)
- Flavobacterium johnsoniae (strain ATCC 17061 / DSM 2064 / JCM 8514 / BCRC 14874 / CCUG 350202 / NBRC 14942 / NCIMB 11054 / UW101) (Cytophaga johnsonae): alaS (A5FIP9)
- Flavobacterium psychrophilum (strain ATCC 49511 / DSM 21280 / CIP 103535 / JIP02/86): alaS (A6H0Y3)
- Francisella philomiragia subsp. philomiragia (strain ATCC 25017 / CCUG 19701 / FSC 153 / O#319-036): alaS (B0TZY8)
- Francisella tularensis subsp. holarctica (strain FTNF002-00 / FTA): alaS (A7NCD9)
- Francisella tularensis subsp. holarctica (strain LVS): alaS (Q2A3A9)
- Francisella tularensis subsp. holarctica (strain OSU18): alaS (Q0BLS9)
- Francisella tularensis subsp. mediasiatica (strain FSC147): alaS (B2SH99)
- Francisella tularensis subsp. novicida (strain ATCC 15482 / CCUG 33449 / U112): alaS (A0Q604)
- Francisella tularensis subsp. tularensis (strain FSC 198): alaS (Q14HB9)
- Francisella tularensis subsp. tularensis (strain SCHU S4 / Schu 4): alaS (Q5NFW7)
- Francisella tularensis subsp. tularensis (strain WY96-3418): alaS (A4IZ01)
- Frankia alni (strain DSM 45986 / CECT 9034 / ACN14a): alaS (Q0RF65)
- Frankia casuarinae (strain DSM 45818 / CECT 9043 / HFP020203 / CcI3): alaS (Q2J821)
- Fusobacterium nucleatum subsp. nucleatum (strain ATCC 25586 / DSM 15643 / BCRC 10681 / CIP 101130 / JCM 8532 / KCTC 2640 / LMG 13131 / VPI 4355): alaS (Q8RFJ8)
- Geobacillus kaustophilus (strain HTA426): alaS (Q5KWU5)
- Geobacillus thermodenitrificans (strain NG80-2): alaS (A4IR80)
- Geobacter metallireducens (strain ATCC 53774 / DSM 7210 / GS-15): alaS (Q39Z77)
- Geobacter sulfurreducens (strain ATCC 51573 / DSM 12127 / PCA): alaS (P61701)
- Geotalea uraniireducens (strain Rf4) (Geobacter uraniireducens): alaS (A5GD98)
- Gloeobacter violaceus (strain ATCC 29082 / PCC 7421): alaS (Q7NI36)
- Gluconobacter oxydans (strain 621H) (Gluconobacter suboxydans): alaS (Q5FQ21)
- Granulibacter bethesdensis (strain ATCC BAA-1260 / CGDNIH1): alaS (Q0BSD5)
- Haemophilus ducreyi (strain 35000HP / ATCC 700724): alaS (Q7VLK0)
- Haemophilus influenzae (strain 86-028NP): alaS (Q4QM86)
- Haemophilus influenzae (strain ATCC 51907 / DSM 11121 / KW20 / Rd): alaS (P43815)
- Haemophilus influenzae (strain PittEE): alaS (A5UDR0)
- Haemophilus influenzae (strain PittGG): alaS (A5UHW6)
- Hahella chejuensis (strain KCTC 2396): alaS (Q2SBT9)
- Halalkalibacterium halodurans (strain ATCC BAA-125 / DSM 18197 / FERM 7344 / JCM 9153 / C-125) (Bacillus halodurans): alaS (Q9KDE6)
- Haloarcula marismortui (strain ATCC 43049 / DSM 3752 / JCM 8966 / VKM B-1809) (Halobacterium marismortui): alaS (Q5UZE6)
- Halobacterium salinarum (strain ATCC 29341 / DSM 671 / R1): alaS (B0R7I0)
- Halobacterium salinarum (strain ATCC 700922 / JCM 11081 / NRC-1) (Halobacterium halobium): alaS (Q9HN24)
- Haloquadratum walsbyi (strain DSM 16790 / HBSQ001): alaS (Q18E76)
- Halorhodospira halophila (strain DSM 244 / SL1) (Ectothiorhodospira halophila (strain DSM 244 / SL1)): alaS (A1WXK5)
- Halorubrum lacusprofundi (strain ATCC 49239 / DSM 5036 / JCM 8891 / ACAM 34): alaS (B9LUG4)
- Helicobacter acinonychis (strain Sheeba): alaS (Q17ZF3)
- Helicobacter hepaticus (strain ATCC 51449 / 3B1): alaS (Q7VHV4)
- Helicobacter pylori (strain ATCC 700392 / 26695) (Campylobacter pylori): alaS (P56452)
- Helicobacter pylori (strain HPAG1): alaS (Q1CS22)
- Helicobacter pylori (strain J99 / ATCC 700824) (Campylobacter pylori J99): alaS (Q9ZJY5)
- Helicobacter pylori (strain Shi470): alaS (B2UV04)
- Heliobacterium modesticaldum (strain ATCC 51547 / Ice1): alaS (B0TFY7)
- Herminiimonas arsenicoxydans: alaS (A4G2S9)
- Herpetosiphon aurantiacus (strain ATCC 23779 / DSM 785 / 114-95): alaS (A9B660)
- Histophilus somni (strain 129Pt) (Haemophilus somnus): alaS (Q0I426)
- Histophilus somni (strain 2336) (Haemophilus somnus): alaS (B0UTE1)
- Homo sapiens (Human): AARS1 (P49588), AARS2 (Q5JTZ9)
- Hydrogenovibrio crunogenus (strain DSM 25203 / XCL-2) (Thiomicrospira crunogena): alaS (Q31F91)
- Hyperthermus butylicus (strain DSM 5456 / JCM 9403 / PLM1-5): alaS (A2BN65)
- Hyphomonas neptunium (strain ATCC 15444): alaS (Q0BYM3)
- Idiomarina loihiensis (strain ATCC BAA-735 / DSM 15497 / L2-TR): alaS (Q5QUV7)
- Ignicoccus hospitalis (strain KIN4/I / DSM 18386 / JCM 14125): alaS (A8A8X8)
- Jannaschia sp. (strain CCS1): alaS (Q28QV8)
- Janthinobacterium sp. (strain Marseille) (Minibacterium massiliensis): alaS (A6SVH6)
- Kineococcus radiotolerans (strain ATCC BAA-149 / DSM 14245 / SRS30216): alaS (A6WCF7)
- Klebsiella pneumoniae subsp. pneumoniae (strain ATCC 700721 / MGH 78578): alaS (A6TCV9)
- Kocuria rhizophila (strain ATCC 9341 / DSM 348 / NBRC 103217 / DC2201): alaS (B2GIA1)
- Korarchaeum cryptofilum (strain OPF8): alaS (B1L762)
- Koribacter versatilis (strain Ellin345): alaS (Q1IJG7)
- Lachnoclostridium phytofermentans (strain ATCC 700394 / DSM 18823 / ISDg) (Clostridium phytofermentans): alaS1 (A9KMW7), alaS2 (A9KLZ5)
- Lacticaseibacillus paracasei (strain ATCC 334 / BCRC 17002 / CCUG 31169 / CIP 107868 / KCTC 3260 / NRRL B-441) (Lactobacillus paracasei): alaS (Q03B02)
- Lactiplantibacillus plantarum (strain ATCC BAA-793 / NCIMB 8826 / WCFS1) (Lactobacillus plantarum): alaS (Q88V10)
- Lactobacillus acidophilus (strain ATCC 700396 / NCK56 / N2 / NCFM): alaS (Q5FLW6)
- Lactobacillus delbrueckii subsp. bulgaricus (strain ATCC 11842 / DSM 20081 / BCRC 10696 / JCM 1002 / NBRC 13953 / NCIMB 11778 / NCTC 12712 / WDCM 00102 / Lb 14): alaS (Q1G947)
- Lactobacillus delbrueckii subsp. bulgaricus (strain ATCC BAA-365 / Lb-18): alaS (Q048Z3)
- Lactobacillus gasseri (strain ATCC 33323 / DSM 20243 / BCRC 14619 / CIP 102991 / JCM 1131 / KCTC 3163 / NCIMB 11718 / NCTC 13722 / AM63): alaS (Q045P6)
- Lactobacillus helveticus (strain DPC 4571): alaS (A8YTJ0)
- Lactobacillus johnsonii (strain CNCM I-12250 / La1 / NCC 533): alaS (P61702)
- Lactococcus lactis subsp. cremoris (strain MG1363): alaS (A2RME6)
- Lactococcus lactis subsp. cremoris (strain SK11): alaS (Q02XE9)
- Lactococcus lactis subsp. lactis (strain IL1403) (Streptococcus lactis): alaS (Q9CEW0)
- Latilactobacillus sakei subsp. sakei (strain 23K) (Lactobacillus sakei subsp. sakei): alaS (Q38YN9)
- Lawsonia intracellularis (strain PHE/MN1-00): alaS (Q1MP42)
- Legionella pneumophila (strain Corby): alaS (A5ICV6)
- Legionella pneumophila (strain Lens): alaS (Q5WVQ2)
- Legionella pneumophila (strain Paris): alaS (Q5X4B7)
- Legionella pneumophila subsp. pneumophila (strain Philadelphia 1 / ATCC 33152 / DSM 7513): alaS (Q5ZUJ9)
- Leifsonia xyli subsp. xyli (strain CTCB07): alaS (Q6AFA1)
- Leptospira biflexa serovar Patoc (strain Patoc 1 / ATCC 23582 / Paris): alaS (B0SPT4)
- Leptospira biflexa serovar Patoc (strain Patoc 1 / Ames): alaS (B0SGD3)
- Leptospira borgpetersenii serovar Hardjo-bovis (strain JB197): alaS (Q04QG6)
- Leptospira borgpetersenii serovar Hardjo-bovis (strain L550): alaS (Q054G6)
- Leptospira interrogans serogroup Icterohaemorrhagiae serovar Lai (strain 56601): alaS (Q8F0T4)
- Leptospira interrogans serogroup Icterohaemorrhagiae serovar copenhageni (strain Fiocruz L1-130): alaS (P61703)
- Leptothrix cholodnii (strain ATCC 51168 / LMG 8142 / SP-6) (Leptothrix discophora (strain SP-6)): alaS (B1Y1G9)
- Leuconostoc citreum (strain KM20): alaS (B1MXP8)
- Leuconostoc mesenteroides subsp. mesenteroides (strain ATCC 8293 / DSM 20343 / BCRC 11652 / CCM 1803 / JCM 6124 / NCDO 523 / NBRC 100496 / NCIMB 8023 / NCTC 12954 / NRRL B-1118 / 37Y): alaS (Q03YQ2)
- Levilactobacillus brevis (strain ATCC 367 / BCRC 12310 / CIP 105137 / JCM 1170 / LMG 11437 / NCIMB 947 / NCTC 947) (Lactobacillus brevis): alaS (Q03R43)
- Ligilactobacillus salivarius (strain UCC118) (Lactobacillus salivarius): alaS (Q1WT32)
- Listeria innocua serovar 6a (strain ATCC BAA-680 / CLIP 11262): alaS (Q92BK9)
- Listeria monocytogenes serotype 4b (strain F2365): alaS (Q71ZG6)
- Listeria monocytogenes serovar 1/2a (strain ATCC BAA-679 / EGD-e): alaS (Q8Y722)
- Listeria welshimeri serovar 6b (strain ATCC 35897 / DSM 20650 / CCUG 15529 / CIP 8149 / NCTC 11857 / SLCC 5334 / V8): alaS (A0AIV3)
- Lysinibacillus sphaericus (strain C3-41): alaS (B1HUK4)
- Magnetococcus marinus (strain ATCC BAA-1437 / JCM 17883 / MC-1): alaS (A0L3J9)
- Malacoplasma penetrans (strain HF-2) (Mycoplasma penetrans): alaS (Q8EUR6)
- Mannheimia succiniciproducens (strain KCTC 0769BP / MBEL55E): alaS (Q65VQ5)
- Maricaulis maris (strain MCS10) (Caulobacter maris): alaS (Q0AQY6)
- Marinobacter nauticus (strain ATCC 700491 / DSM 11845 / VT8) (Marinobacter aquaeolei): alaS (A1TZ92)
- Marinomonas sp. (strain MWYL1): alaS (A6W1F1)
- Mesocricetus auratus (Golden hamster): Aars1 (Q8CFX8)
- Mesomycoplasma hyopneumoniae (strain 232) (Mycoplasma hyopneumoniae): alaS (Q601M2)
- Mesomycoplasma hyopneumoniae (strain 7448) (Mycoplasma hyopneumoniae): alaS (Q4A8G4)
- Mesomycoplasma hyopneumoniae (strain J / ATCC 25934 / NCTC 10110) (Mycoplasma hyopneumoniae): alaS (Q4AAD3)
- Mesoplasma florum (strain ATCC 33453 / NBRC 100688 / NCTC 11704 / L1) (Acholeplasma florum): alaS (Q6F0K3)
- Mesorhizobium japonicum (strain LMG 29417 / CECT 9101 / MAFF 303099) (Mesorhizobium loti (strain MAFF 303099)): alaS (Q98NQ5)
- Metallosphaera sedula (strain ATCC 51363 / DSM 5348 / JCM 9185 / NBRC 15509 / TH2): alaS (A4YH91)
- Methanobrevibacter smithii (strain ATCC 35061 / DSM 861 / OCM 144 / PS): alaS (A5UKU6)
- Methanocaldococcus jannaschii (strain ATCC 43067 / DSM 2661 / JAL-1 / JCM 10045 / NBRC 100440) (Methanococcus jannaschii): alaS (Q57984)
- Methanocella arvoryzae (strain DSM 22066 / NBRC 105507 / MRE50): alaS (Q0W5Q9)
- Methanococcoides burtonii (strain DSM 6242 / NBRC 107633 / OCM 468 / ACE-M): alaS (Q12U25)
- Methanococcus aeolicus (strain ATCC BAA-1280 / DSM 17508 / OCM 812 / Nankai-3): alaS (A6UUN3)
- Methanococcus maripaludis (strain C5 / ATCC BAA-1333): alaS (A4FZA5)
- Methanococcus maripaludis (strain C6 / ATCC BAA-1332): alaS (A9A6Q2)
- Methanococcus maripaludis (strain C7 / ATCC BAA-1331): alaS (A6VJ32)
- Methanococcus maripaludis (strain DSM 14266 / JCM 13030 / NBRC 101832 / S2 / LL): alaS (P61710)
- Methanococcus vannielii (strain ATCC 35089 / DSM 1224 / JCM 13029 / OCM 148 / SB): alaS (A6US09)
- Methanocorpusculum labreanum (strain ATCC 43576 / DSM 4855 / Z): alaS (A2ST90)

This is EC 6.1.1.7, alanine--tRNA ligase.
Other names: alanine translase; alanyl-tRNA synthetase
Class: Ligases (EC 6.-.-.-) > Forming carbon-oxygen bonds (EC 6.1.-.-) > Ligases forming aminoacyl-tRNA and related compounds (EC 6.1.1.-) (part 1 of 2)
